Organism: Homo sapiens

Receptors in cell-cell communication lists:
1. VDR (Vitamin D3 receptor): listed by MetaLinksDB; metabolite binding; score 800; metabolite activation

Ligand: Dihydrotachysterol